MNXR183708: reaction in the MetaNetX namespace

Reaction: a 1,2-diacyl-3-O-(beta-D-Glc-(1->6)-beta-D-Glc)-sn-glycerol (MNXM732841) [side 1] = a 1,2-diacyl-3-O-(beta-D-Glc-(1->6)-beta-D-Glc)-sn-glycerol (MNXM732841) [side 2]
Mass and charge balanced. Transport between compartments.

The same reaction in each source database:
- ModelSEED rxn40856: Diglucosyl-diacylglycerol [inside] = Diglucosyl-diacylglycerol [outside]
